Reactions and enzymes of one metabolic pathway
- amygdalin beta-glucosidase (EC 3.2.1.117); beta-glucosidase (EC 3.2.1.21) [Homo sapiens GBA3; Escherichia coli K-12 bglX; Arabidopsis thaliana BGLU1, BGLU2, BGLU3, BGLU4, BGLU5, BGLU6, BGLU7, BGLU8, BGLU9, BGLU10, BGLU11, BGLU12]: (R)-amygdalin + H2O = (R)-prunasin + D-glucose
   note: natural substrates
   ids: KEGG R02985; MetaCyc AMYGDALIN-BETA-GLUCOSIDASE-RXN; SABIO-RK 2837; BRENDA BR48182
- (R)-mandelonitrile lyase (EC 4.1.2.10) [Arabidopsis thaliana HNL, At1g73050]; hydroxymandelonitrile lyase (EC 4.1.2.11); aliphatic (R)-hydroxynitrile lyase (EC 4.1.2.46); (S)-hydroxynitrile lyase (EC 4.1.2.47); aromatic (R)-hydroxynitrile lyase (EC 4.1.2.B6): (R)-mandelonitrile = cyanide + benzaldehyde
   note: natural substrates
   ids: KEGG R01767; MetaCyc MANDELONITRILE-LYASE-RXN; SABIO-RK 15344,1865; BRENDA BR6436,BS368134
- glucan 1,4-beta-glucosidase (EC 3.2.1.74); prunasin beta-glucosidase (EC 3.2.1.118); vicianin beta-glucosidase (EC 3.2.1.119); beta-glucosidase (EC 3.2.1.21) [Homo sapiens GBA3; Escherichia coli K-12 bglX; Arabidopsis thaliana BGLU1, BGLU2, BGLU3, BGLU4, BGLU5, BGLU6, BGLU7, BGLU8, BGLU9, BGLU10, BGLU11, BGLU12]: (R)-prunasin + H2O = D-glucose + mandelonitrile
   note: natural substrates
   ids: KEGG R02558; MetaCyc PRUNASIN-BETA-GLUCOSIDASE-RXN; SABIO-RK 2471; BRENDA BR48183,BS94662
Gene names in square brackets are Swiss-Prot proteins with that EC number.

Pathway: amygdalin and prunasin degradation (MetaCyc pathway; reactions matched in BKMS-react)